stearoylcarnitine (Homo sapiens): relations recorded in Recon X
These relations were computed from reaction records, so a cited paper may support only one of the underlying steps.

stearoylcarnitine is produced from (R)-carnitine [PMID 1988962]; stearoyl-CoA(4-) [PMID 1988962].
stearoylcarnitine is used to produce (R)-carnitine [PMID 1528846, 1988962]; stearoyl-CoA(4-) [PMID 1528846, 1988962].
stearoylcarnitine reacts with coenzyme A(4-) [PMID 1528846, 1988962].